Glycerophospholipid metabolism in Metallosphaera sedula (strain ATCC 51363 / DSM 5348 / JCM 9185 / NBRC 15509 / TH2)

Class: Membrane lipid metabolism

Member: Digeranylgeranylglyceryl phosphate synthase, gene Msed_1933, UniProt A4YI21, EC 2.5.1.42
  sn-3-O-(geranylgeranyl)glycerol 1-phosphate + (2E,6E,10E)-geranylgeranyl diphosphate = 2,3-bis-O-(geranylgeranyl)-sn-glycerol 1-phosphate + diphosphate [RHEA:18109]
  Cofactors: Mg(2+)
  Location: Cell membrane; Multi-pass membrane protein
  Evidence for the pathway: by sequence model
Member: Geranylgeranylglyceryl phosphate synthase, gene Msed_2291, UniProt A4YJ26, EC 2.5.1.41
  sn-glycerol 1-phosphate + (2E,6E,10E)-geranylgeranyl diphosphate = sn-3-O-(geranylgeranyl)glycerol 1-phosphate + diphosphate [RHEA:23404]
  Cofactors: Mg(2+)
  Location: Cytoplasm
  Evidence for the pathway: by sequence model
Member: Glycerol-1-phosphate dehydrogenase [NAD(P)+], gene egsA (Msed_2255), UniProt A4YIZ1, EC 1.1.1.261
  sn-glycerol 1-phosphate + NAD(+) = dihydroxyacetone phosphate + NADH + H(+) [RHEA:21412]
  sn-glycerol 1-phosphate + NADP(+) = dihydroxyacetone phosphate + NADPH + H(+) [RHEA:21416]
  Cofactors: Zn(2+)
  Location: Cytoplasm
  Evidence for the pathway: by sequence model
